A biochemical reaction

## Equation
ATP + Choline <=> ADP + Choline phosphate

## Compounds
* ATP (C00002, C10H16N5O13P3)
* ADP (C00008, C10H15N5O10P2)
* Choline (C00114, C5H14NO)
* Choline phosphate (C00588, C5H15NO4P)

## Substrate-product pairs
* ATP / ADP (RC00002)
* Choline / Choline phosphate (RC00017)

## Pathways
* Teichoic acid biosynthesis (map00552)
* Glycerophospholipid metabolism (map00564)
* Metabolic pathways (map01100)

## Modules
* Phosphatidylcholine (PC) biosynthesis, choline => PC (M00090)

This reaction is ATP:choline phosphotransferase.
KEGG reaction R01021

## Enzymes
* choline kinase (EC 2.7.1.32)

## Orthologs
* choline kinase (CKI1, K00866): budding yeast CKI1
* choline/ethanolamine kinase (CHK, K14156): human CHKA, CHKB; Arabidopsis CK1, AT1G74320, AT4G09760
* choline kinase (licA, K25657)

## Cross-references
* RHEA: 12840
